Characterization of TnmH as an O‑Methyltransferase Revealing Insights into Tiancimycin Biosynthesis and Enabling a Biocatalytic Strategy To Prepare Antibody–Tiancimycin Conjugates
Characterization of TnmH as an O‑Methyltransferase Revealing Insights into Tiancimycin Biosynthesis and Enabling a Biocatalytic Strategy To Prepare Antibody–Tiancimycin Conjugates. Ajeeth Adhikari, et al. J Med Chem. ;63(15):8432-8441. PMC7461649, F2

Unified biosynthetic pathway for the anthraquinone-fused enediynes and the post-enediyne polyketide synthase tailoring steps for TNM A (3) biosynthesis as revealed by the isolation of TNM B (8) and TNM E (9), from the ΔtnmL mutant strain S. sp. SB20020, TNM F (10) and TNM C (11), from the ΔtnmH mutant strain S. sp. SB20002, and TNM D (13), as well as shunt metabolites supporting the intermediacy of TNM G (12), from wild-type S. sp. CB03234. Paths I and II highlight different timing of TnmL in installing the hydroxyl groups at C-6 and C-7 and of TnmH in installing the methyl group at the hydroxyl group of C-7, respectively, and in vitro characterization of TnmH in the current study supports path I.
